Signaling by adrenaline mediated by ADRB2 receptor via G-alpha-i (inhibitory)_Cardioprotection (Human)
Organism: Homo sapiens
Type: Gene Ontology causal activity model

Activities in causal order:
1. beta2-adrenergic receptor activity, enabled by ADRB2 [sequence similarity: GO_REF:0000024]
   input: GNAI1 [GO_REF:0000024]
   occurs in: plasma membrane [PMID 19584355]
   part of: adenylate cyclase-inhibiting adrenergic receptor signaling pathway (part of negative regulation of cardiac muscle cell apoptotic process) [GO_REF:0000024]
   small-molecule activator (+): (R)-adrenaline(1+)
   directly positively regulates (+) step 2 (GNAI1 G protein activity) [direct assay: PMID 37963465]

2. G protein activity, enabled by GNAI1 [direct assay: PMID 33762731]
   occurs in: cytoplasmic side of plasma membrane [PMID 17635935]
   part of: adenylate cyclase-inhibiting G protein-coupled receptor signaling pathway [PMID 34239069]
   directly negatively regulates (-) step 3 (ADCY6 adenylate cyclase activity) [sequence similarity: GO_REF:0000024]

3. adenylate cyclase activity, enabled by ADCY6 [direct assay: PMID 17916776, PMID 23842570]
   output: 3',5'-cyclic AMP [PMID 17916776, PMID 23842570]
   part of: adenylate cyclase-inhibiting G protein-coupled receptor signaling pathway [GO_REF:0000024]

Gene products: ADCY6, ADRB2, GNAI1